# Cytosol
Organism: Homo sapiens
Source: UniProt location, location

Members (624):
1. AACS, AAGAB, AASDHPPT, ABHD5, ACACA, ACAT2, ACLY, ACO1, ACOT1, ACOT12, ACOT13, ACOT7, ACP3, ACSS2, AFMID, AGBL1, AGBL2, AGBL3, AGBL4, AGBL5, AGTPBP1, AHCYL1, AHSA1, AICDA, AIMP1, AIMP2, AK7, AK8, AKAP13, AKR1A1, AKR1B15, AKR1C1, AKR1C2, AKR1C4, AKT1S1, ALAD, ALDH1A1, ALDH1L1, ALDH7A1, ALDH9A1, ALDOB, ALOX12, ALOX15, ALOX5, ALPK1, AMBP, AMBRA1, ANKRD2, ANKRD28, ANKRD33
2. ANKRD9, AP5M1, AP5S1, APLF, ARF6, ARHGDIB, AS3MT, ASCC3, ASF1B, ASS1, ATG13, ATG16L2, ATG4B, ATIC, ATP6V1A, BAAT, BAG6, BAIAP3, BARGIN, BCL2L1, BCL2L14, BCO1, BEX3, BHMT, BLOC1S1, BLTP3B, BLVRA, BTBD3, C19orf12, CACTIN, CALR, CAMK2N2, CAPRIN1, CARNMT1, CASP4, CASP7, CASTOR1, CASTOR2, CAVIN1, CAVIN2, CAVIN3, CAVIN4, CCDC88A, CDCA3, CEP89, CGAS, CHAC1, CHAC2, CHKA, CHM
3. CHML, CHMP1B, CHMP2B, CHMP3, CHMP4B, CHMP4C, CHMP5, CHPF, CILK1, CIPC, CKB, CLC, CLNS1A, CLOCK, CMBL, CNBD2, COG4, COG5, COPB2, COPG2, COPS5, COQ8B, CORO7, COX19, CPLX1, CPLX2, CPTP, CRACD, CRPPA, CTPS1, CTSG, CYTH1, CYTH3, DAO, DAOA, DARS1, DBNL, DCTPP1, DDHD2, DDI2, DDIT4, DDO, DDX1, DDX17, DDX21, DENND1B, DENND1C, DENND4C, DEPDC5, DGKA
4. DGKG, DGKI, DGKQ, DGKZ, DHX36, DIABLO, DIAPH2, DMPK, DMTN, DNAJA3, DNAJC2, DNAJC5, DNM1L, DOCK4, DPP3, DPP9, DPYSL2, DUSP12, DUSP23, DVL1, DVL2, ECHDC1, EEF1E1, EFR3A, EFR3B, EHD2, EIF2B1, EIF2B2, EIF2B3, EIF2B4, EIF2B5, EIF2S1, EIF2S2, EIF2S3, ELAC1, ELMO2, ENGASE, EPRS1, EXO5, EXOC7, FAHD1, FAM83G, FANK1, FARP1, FBXL21P, FBXO38, FBXO7, FES, FGF1, FGFR1
5. FGR, FH, FHL1, FKBP1A, FKBP4, FLCN, FMN2, FNIP1, FOCAD, FOS, FOXO3, FOXO3B, FRMD8, FRMPD1, FSCN1, FTCD, FXN, G3BP1, G6PD, GAD2, GAPDH, GBA3, GBP1, GCHFR, GET4, GIMAP4, GIMAP6, GIMAP8, GK, GLRX3, GLS, GLUL, GMPS, GNE, GPCPD1, GPHN, GPS2, GPSM1, GPX2, GSDMA, GSDMC, GSDMD, GSDME, GSTO1, GSTT2, GSTT2B, GUK1, GVINP1, HAAO, HCK
6. HDAC3, HERC1, HERC4, HERC6, HIKESHI, HK1, HK2, HMBS, HMGCLL1, HPCA, HPS3, HPS5, HPS6, HSPA14, HTRA1, HUS1, HYCC1, HYCC2, IARS1, ICA1, IDE, IDH1, IDO1, IL18, IL1B, IL37, ILDR1, IMPDH2, INPP5B, INPPL1, IRS2, InSet4-G, JOSD2, KARS1, KAT7, KCTD5, KCTD7, KLHDC1, KLHL14, KLHL2, KLHL22, KLHL3, KRAS, KYAT1, KYNU, LAMTOR5, LARP4, LARP4B, LCK, LGALS8
7. LIPE, LPIN1, LPIN2, LTN1, LYPLAL1, MAP1S, MAPT, MARS1, MBLAC1, MDH1, METTL18, METTL4, MFI, MGLL, MIDN, MIEN1, MKKS, MKLN1, MLIP, MMACHC, MOAP1, MOCS2, MOCS3, MORC2, MTMR3, MYO10, MYO6, Mgu, N4BP1, NAA80, NAPRT, NCDN, NCF1, NCF4, NDRG1, NDRG4, NEMF, NEU2, NFE2L2, NFU1, NGB, NHLRC2, NIBAN2, NIPSNAP3A, NLN, NLRC4, NLRP1, NLRP3, NLRP6, NMT1
8. NOS2, NPEPPS, NPLOC4, NQO1, NR4A1, NT5C2, NTAQ1, NUDT1, NUTF2, NWD1, NXN, OLAH, OPLAH, OSBP, OSBPL2, OSBPL3, OSBPL6, OSBPL7, PACSIN1, PALD1, PANK1, PARP1, PARP9, PCK1, PCMT1, PCYT1A, PDC, PDCD6IP, PDE10A, PDE11A, PDE1B, PDE3A, PDE4A, PDE6D, PDE7A, PDGFC, PDLIM5, PDX1, PDXK, PDXP, PEX1, PEX5, PEX6, PEX7, PGK1, PGM2, PGM2L1, PI4K2B, PIK3C2B, PINK1
9. PIP5K1B, PLA2G4B, PLA2G4D, PLA2G4E, PLA2G4F, PLAAT3, PLAAT5, PLCE1, PMVK, POLA1, POLR1C, POLR3A, POLR3B, POMP, POU2AF2, PPIP5K1, PPIP5K2, PPM1A, PPM1B, PPM1D, PPP3R1, PREPL, PREX1, PRICKLE1, PRKDC, PRKN, PRMT1, PRMT3, PRMT7, PRSS55, PRXL2B, PSMD11, PSME4, PSPH, PTER, PYGL, QARS1, RAB1A, RAB24, RAB3A, RAB40B, RAB40C, RAB5A, RABGAP1, RALBP1, RAN, RANBP10, RAP1B, RAP1BL, RAP1GDS1
10. RARS1, RASA4, RASA4B, RASGRP1, RASGRP2, RASSF10, RB1CC1, RBM38, REPIN1, RFFL, RGP1, RGS1, RGS10, RGS6, RGS7, RHEB, RIC1, RILPL1, RILPL2, RIMOC1, RIOK1, RIPK3, RMND5B, RNF146, RNF213, RNF34, RPL18, RPL21, RPL27, RPL34, RPL36, RPL6, RPS21, RPS23, RPS26, RPS28, RPS29, RPS6KA6, RTRAF, RUSC2, SAR1A, SAR1B, SAT1, SCLY, SCOC, SDCBP, SEC16A, SEC23A, SEC23B, SEC24A
11. SEC24B, SEC24C, SEC24D, SEC31A, SELENBP1, SERF1A, SET, SETD4, SH3BGRL, SH3BGRL3, SH3BP1, SHARPIN, SHQ1, SIRT5, SLFN12, SMG6, SMYD2, SNAPIN, SNRPB, SNRPD1, SNRPD2, SNRPD3, SNRPE, SNRPF, SNRPG, SNX27, SNX33, SPATA18, SPATA33, SPG11, SPG21, SPIRE2, SPSB1, SPSB2, SPSB4, SPTBN1, SQSTM1, SRGAP2, STAC, STAC2, STIL, STMN3, STX17, STXBP1, STXBP3, STYX, SULT1C4, SULT1E1, SULT2B1, SULT6B1
12. SYK, SYNPO, TAB1, TAB2, TBATA, TBC1D7, TBC1D8B, TCF25, TCP1, TEPSIN, TEX264, TFE3, TFEB, TGM2, TICAM1, TMT1A, TMT1B, TNFRSF10A, TNK2, TOPAZ1, TP53INP1, TP53INP2, TPPP2, TPRKB, TRAF5, TREX1, TRIM39, TRIM48, TRIM52, TRIP4, TRMT2A, TRUB1, TSC1, TSC2, TTBK2, TTC7B, TXLNG, UAP1, UBAP1, UBE2Q1, UBL4A, UBR1, UBXN2B, UBXN6, UFD1, UFL1, UFSP1, ULK1, UNC45B, UROD
13. USH1C, USH1G, USO1, USP27X, USP9X, VCP, VPS41, WASHC5, WDFY3, WDR44, WDR81, WWC1, WWC2, WWC3, XPNPEP1, YES1, YKT6, YTHDF2, YTHDF3, YWHAG, ZFAT, ZFYVE28, ZNF598, ZSWIM8